Relations of Homo sapiens 4-Aminobutanoate in Recon X, through Pathway Commons
The pairs below are inferred automatically from reactions and complexes. Any citations are for those, not for the pair itself.

4-Aminobutanoate is produced from 4-ammoniobutanal [PMID 2925663, 4817964, 8155713, 8269919, 8645224, 8786138 and 3 more]; 4-oxobutanoate [PMID 7721088, 10407778]; L-glutamate(1-) [PMID 1924293, 7721088, 8088791, 10407778]; L-homocarnosine [PMID 2334521, 4026801].
4-Aminobutanoate is used to produce 4-ammoniobutanal [PMID 2925663, 4817964, 8155713, 8269919, 8645224, 8786138 and 3 more]; 4-oxobutanoate [PMID 7721088, 10407778]; L-glutamate(1-) [PMID 7721088, 10407778]; L-homocarnosine [PMID 448355, 487087]; adenosine 5'-monophosphate [PMID 448355, 487087].
4-Aminobutanoate reacts with 2-oxoglutarate(2-) [PMID 7721088, 10407778]; L-histidine [PMID 448355, 487087].